Relations of Homo sapiens RPL9 in Comparative Toxicogenomics Database, through Pathway Commons
Pathway Commons computed the links between genes from records about chemicals. Many just mean that two genes share a chemical or a treatment in the cited papers.

RPL9 has its expression controlled by FGF2 [PMID 37664457].
RPL9 has its state changed by AQP7 [PMID 11972053, 32406909]; AQP9 [PMID 11972053, 19341753, 32406909]; AS3MT [PMID 28537708, 32406909]; CTSL [PMID 23968587, 32406909]; GSTO1 [PMID 16930657, 32406909]; PNP [PMID 12928150, 19248796, 32406909]; SLCO1B1 [PMID 16479312, 32406909].
RPL9 is affected by 1-chloro-2,4-dinitrobenzene; 2-methylcholine [PMID 21179406]; Arsenic Trioxide [PMID 20458559]; CGP 52608 [PMID 28238834]; N(alpha)-methyl-L-tryptophan [PMID 31054353]; acrolein [PMID 32699268]; aflatoxin B1 [PMID 27153756]; alpha-pinene [PMID 32699268]; arsenite(3-) [PMID 32406909]; azoxystrobin [PMID 33512557]; benzo[a]pyrene [PMID 33278487]; bisphenol A [PMID 15364205, 29275510, 30903817, 37567409]; cadmium atom [PMID 35301059]; chloropicrin [PMID 26352163]; crocidolite asbestos [PMID 29523930]; deguelin [PMID 33512557]; dicrotophos [PMID 28302478]; disodium selenite [PMID 18175754]; doxorubicin [PMID 29385562]; fenpyroximate [PMID 33512557]; hydrogen peroxide [PMID 21179406]; ivermectin [PMID 32959892]; methylparaben [PMID 31745603]; ozone [PMID 32699268]; paracetamol [PMID 22230336].
RPL9 is affected by picoxystrobin [PMID 33512557]; pyrimidifen [PMID 33512557]; ribonucleotide; rotenone [PMID 33512557]; sodium arsenite [PMID 30528433]; sunitinib [PMID 31533062]; valproic acid [PMID 29154799]; volatile organic compound [PMID 32699268].
RPL9 is in a complex with G3BP1; RORA.